Maraviroc Predicted Metabolism Pathway (PW176337)

Organism: Homo sapiens
Category: Metabolic

Proteins
Cytochrome P450 3A4 (CYP3A4, P08684)

Compounds and other labels in the diagram
Liver; Maraviroc

Description
Metabolites of sildenafil are predicted with biotransformer.

References
PMID 35536252